Testosterone
Oreochromis niloticus, Comparative Toxicogenomics Database, MeSH D013739

Effects on cell and tissue processes:
- [Water Pollutants, Chemical affects testosterone biosynthetic process] which results in increased abundance of Testosterone, in Serum (PMID 32842613)
